# Chromosome
Organism: Homo sapiens
Source: UniProt keyword, keyword

Members (603):
- ACD, ACTR8, ADNP, ADPRS, AFF4, AHCTF1, AHDC1, ANAPC16, ANKRD31, APLF, ARGLU1, ARMC5, ASF1A, ASH1L, ATF7, ATR, ATRX, AUNIP, AURKB, AURKC, BAHD1, BANF1, BAP1, BCL11A, BIRC5, BOD1, BOD1L1, BOD1L2, BRCA1, BRD1, BRD2, BRD3, BRD4, BRD7, BRME1, BRPF1, BUB1, BUB1B, BUB3, C9orf78, CARM1, CBX2, CBX5, CBX6, CCDC137, CCDC86, CCNB1IP1, CDC20, CDC45, CDCA5
- CDCA8, CDK2AP1, CDT1, CDYL, CENPA, CENPB, CENPC, CENPE, CENPF, CENPH, CENPI, CENPK, CENPL, CENPM, CENPN, CENPO, CENPP, CENPQ, CENPS, CENPT, CENPU, CENPV, CENPW, CENPX, CFDP1, CGAS, CHAMP1, CHD1L, CHD5, CHEK1, CIP2A, CKAP5, CLASP1, CLASP2, CNTD1, COQ7, CSNK1A1, CTBP1-DT, CTC1, CTCF, CYREN, DAPK3, DAXX, DCLRE1B, DCTN3, DCTN5, DCTN6, DDB2, DDI2, DDX11
- DDX18, DDX23, DDX27, DHX36, DMC1, DNMT3A, DSN1, DTL, DYNC1I1, DYNC1LI1, DYNLL1, DYNLT3, DYRK1B, EED, EHMT1, EHMT2, EID3, ELOF1, EP300, EPOP, ERCC4, ERCC5, ERCC6, ERCC6L, ERCC6L2, ERCC8, ESCO1, ESCO2, ESRRB, EXD2, FAAP20, FAM111A, FAM47E, FAM9B, FBH1, FBXO11, FBXO28, FBXW7, FH, FIRRM, FLYWCH1, FMR1, FSAF1, GATAD2A, GATAD2B, GCNA, GINS1, GINS2, GINS3, GINS4
- GLYR1, GPATCH11, GRWD1, GTF2B, GTPBP10, H1-0, H1-1, H1-10, H1-2, H1-3, H1-4, H1-5, H1-6, H1-7, H1-8, H1-9P, H2AB1, H2AB3, H2AC1, H2AC12, H2AC14, H2AC15, H2AC18, H2AC20, H2AC21, H2AC25, H2AC4, H2AC6, H2AC7, H2AJ, H2AL3, H2AX, H2AZ1, H2AZ2, H2BC1, H2BC11, H2BC12, H2BC12L, H2BC13, H2BC14, H2BC15, H2BC17, H2BC18, H2BC19P, H2BC20P, H2BC21, H2BC26, H2BC3, H2BC5, H2BC7
- H2BC9, H2BK1, H2BN1, H2BW1, H2BW2, H3-3A, H3-4, H3-5, H3-7, H3C11, H3C15, H3Y1, H3Y2, H4C4, H4C7, HASPIN, HDAC3, HDAC8, HELB, HELQ, HJURP, HMBOX1, HMCES, HMG20B, HMGA1, HMGB1, HMGB1P1, HMGB2, HMGB3, HMGB4, HNRNPU, HORMAD1, HORMAD2, HP1BP3, HPF1, HROB, HSF1, HSF2BP, HSF5, HTATSF1, IHO1, IK, IL33, INCENP, ING5, INO80, INTS15, INTS6, INTS7, INTS8
- IRAG2, ITGB3BP, JADE1, KANSL1, KASH5, KAT2A, KAT5, KAT7, KAT8, KDM1A, KDM1B, KDM2A, KDM2B, KDM8, KHDC3L, KIF2B, KIF2C, KIF4A, KMT2E, KMT5A, KMT5B, KMT5C, KNL1, KNSTRN, KNTC1, LLPH, LOXL2, LRIF1, LRWD1, LUZP1, MACROH2A1, MACROH2A2, MAD1L1, MAD2L1, MAD2L2, MAJIN, MARCHF6-DT, MAU2, MBD1, MBD2, MBD3, MBD5, MBD6, MBTD1, MCM2, MCM3, MCM3AP, MCM4, MCM5, MCM6
- MCM7, MCM8, MCM9, MCRS1, MDC1, MEAF6, MEI4, MEIKIN, MEIOB, MIS12, MIS18A, MIS18BP1, MKI67, MLH1, MLLT3, MMS22L, MORC2, MORC3, MPHOSPH10, MPHOSPH8, MRE11, MSH2, MSH4, MSH6, MSL2, MYC, MYT1L, NBN, NCAPD2, NCAPG, NCAPH, NCAPH2, NCOA4, NDC80, NDE1, NDEL1, NEIL1, NEIL3, NEK2, NELFE, NFAT5, NGDN, NHEJ1, NIFK, NIPBL, NOL6, NONO, NR3C1, NR5A2, NSD1
- NSD2, NSD3, NSFL1C, NSL1, NSMCE1, NSMCE2, NSMCE3, NSMCE4A, NUCKS1, NUDCD2, NUF2, NUMA1, NUP107, NUP133, NUP37, NUP43, NUP85, NUSAP1, OARD1, OBI1, OIP5, ORC3, ORC5, PAK1, PARP1, PARP2, PARP3, PAXIP1, PAXX, PELI1, PES1, PHF14, PHF2, PHF6, PINX1, PKHD1, PLK1, PMF1, PNKP, POGZ, POLL, POLQ, POLR1A, POLR1B, POLR1G, POLR2A, POT1, PPHLN1, PPP1CC, PPP1R10
- PPP2CA, PPP2CB, PPP2R1A, PPP2R5A, PPP2R5C, PRAME, PRC1, PRDM7, PRDM9, PRIMPOL, PRM1, PRM2, PRM3, PRMT5, PRP4K, PRR14, PRR19, PUM3, PWP1, QSER1, RAD17, RAD21, RAD21L1, RAD50, RAD51, RAD51AP1, RAD51D, RADX, RANGAP1, RASSF2, RBBP4, RBBP6, RBBP8, RBM19, RCC1, RCC2, RCCD1, REC114, REC8, REDIC1, RHNO1, RIF1, RNF138, RNF169, RNF2, RNF212, RNF212B, RNF8, RRP1B, RSPH1
- RTF2, SAMD1, SAMHD1, SEH1L, SEPTIN2, SEPTIN6, SEPTIN7, SETD1A, SETD1B, SETD2, SETD5, SETD7, SETDB1, SETDB2, SETMAR, SETX, SGO1, SGO2, SHLD1, SHLD2, SHLD3, SHOC1, SIRT2, SIRT6, SIRT7, SIX6OS1, SKA1, SKA2, SKA3, SLFN11, SMARCA1, SMARCA5, SMARCAD1, SMC1A, SMC1B, SMC2, SMC3, SMC4, SMC5, SMC6, SMCHD1, SMG6, SPAG5, SPATA22, SPC24, SPC25, SPDL1, SPINDOC, SPO16, SPOCD1
- SPOUT1, SPRTN, SRPK1, SRPK2, SS18L1, SSRP1, STAG1, STAG2, STAG3, STK38, STN1, SUPT16H, SUV39H1, SUV39H2, SYCE1, SYCE2, SYCE3, SYCP1, SYCP2, SYCP2L, SYCP3, TADA2A, TASOR, TELO2, TEN1, TEP1, TERB1, TERB2, TERF1, TERF2, TERF2IP, TERT, TET1, TET2, TET3, TEX11, TEX12, TEX14, TEX264, TGM2, THAP7, TIMELESS, TINF2, TMPO, TNKS, TNKS1BP1, TNKS2, TNP1, TNP2, TONSL
- TOP6BL, TOPBP1, TOX4, TP53BP1, TPR, TRAIP, TRIM37, TRIOBP, UBAP2, UBAP2L, UBQLN4, UBR2, UFL1, UHRF2, USP11, USP37, USP51, USP7, UTP4, UVRAG, UVSSA, WAPL, WDR4, WDR82, WRAP53, WRN, XPC, XRCC1, XRCC4, XRCC5, XRCC6, ZBTB38, ZBTB4, ZBTB48, ZC3H4, ZCWPW1, ZEB2, ZFR, ZMYND11, ZMYND8, ZNF207, ZNF276, ZNF330, ZNF410, ZNF618, ZNF768, ZNF827, ZNF830, ZRANB3, ZSCAN4
- ZW10, ZWILCH, ZWINT